A biochemical reaction

Equation
3 S-Adenosyl-L-methionine + Glycine <=> 3 S-Adenosyl-L-homocysteine + Betaine

Compounds
- S-Adenosyl-L-methionine (C00019, C15H22N6O5S)
- S-Adenosyl-L-homocysteine (C00021, C14H20N6O5S)
- Glycine (C00037, C2H5NO2)
- Betaine (C00719, C5H11NO2)

Substrate-product pairs
- S-Adenosyl-L-methionine / S-Adenosyl-L-homocysteine (RC00003)
- Glycine / Betaine (RC01974)

This reaction is S-adenosyl-L-methionine:glycine N-methyltransferase [betaine-forming].
KEGG reaction R10062

Enzymes
- glycine/sarcosine/dimethylglycine N-methyltransferase (EC 2.1.1.162)

Cross-references
- RHEA: 32478
